Signalling family: NPVF signalling
Organism: Homo sapiens
Source: CellChatDB v2

Ligand -> receptor pairs (+ joins subunits):
- NPVF -> NPFFR1 (secreted signaling; PMID 29106375)
- NPVF -> NPFFR2 (secreted signaling; PMID 29106375)

Ligand-side genes: NPVF (Pro-FMRFamide-related neuropeptide VF)
Receptor genes: NPFFR1 (Neuropeptide FF receptor 1); NPFFR2 (Neuropeptide FF receptor 2)